Automatic matches of the figure's words to Homo sapiens gene names (unchecked): SQLE, DHCR24, CYP51A1, VIT, TM7SF2, CYP27A1, CYP2R1, NSDHL, HSD17B7, EBP, CYP24A1, CYP27B1, VDR, DHCR7, DBP

Caption: Homoeolog and singleton status of genes involved in vitamin D metabolism and signaling. KEGG analysis of the vitamin D metabolic and signaling network identified 21 genes in the X. laevis genome. The homoeolog/singleton status of each gene is marked (L and/or S). In the metabolic part of the pathway leading to cholesterol production (above the red dotted line), the pathway runs in parallel from lanosterol and dehydrolanosterol. The relative expression levels between homoeologs are summarized: =, similar expression levels; <, 3–6 fold difference; <<, more than 6 fold difference. Asterisks indicate whether temporal expression patterns of the homoeologs are similar (no asterisk), partially divergent (*), or highly divergent (**).
Paper: Enhanced Loss of Retinoic Acid Network Genes in Xenopus laevis Achieves a Tighter Signal Regulation. Tali Abbou, et al. Cells. 2022 Feb;11(3):327. PMC8834563, F2
Pathway figure: Enhanced Loss of Retinoic Acid Network Genes in Xenopus laevis Achieves a Tighter Signal Regulation
